Pathway figure: DNA damage response activates cell cycle checkpoint
Paper: Targeting the Checkpoint to Kill Cancer Cells. Jan Benada, et al. Biomolecules. 2015 Sep;5(3):1912-1937. PMC4598780, F1
Possible Homo sapiens genes, matched automatically to the figure's text: MDC1, H2AX, TOPBP1, ATM, ATR, ATRIP, GADD45A, CDC25A, CDC25B, CDC25C, WEE1
Possible Mus musculus genes, matched automatically to the figure's text: Mdc1, H2ax, Topbp1, Atm, Atr, Atrip, Gadd45a, Cdc25a, Cdc25b, Cdc25c, Wee1

Caption: DNA damage response activates cell cycle checkpoint. Cell cycle progression is controlled by CDKs that are inactivated by Wee1 kinase and activated by Cdc25A/B/C phosphatases. Induction of DSBs activates ATM/Chk2 pathway, while exposed ssDNA initiates the ATR/Chk1 pathway. Both pathways inactivate Cdc25A/B/C leading to a temporal cell cycle arrest. Activation of p53/p21 pathway is crucial for the G1 checkpoint. The activation of the p38MAPK/MK2 pathway contributes to the checkpoint activation and maintenance.
